A + NADH + H(+) = AH2 + NAD(+)
Rhea reaction RHEA:11356

Participants:
- A [hydrogen acceptor]: CHEBI:13193; formula R, charge 0; SMILES *
- NADH [NADH(2−)]: CHEBI:57945; formula C21H27N7O14P2, charge -2; SMILES NC(=O)C1=CN([C@@H]2O[C@H](COP(=O)([O-])OP(=O)([O-])OC[C@H]3O[C@@H](n4cnc5c(N)ncnc54)[C@H](O)[C@@H]3O)[C@@H](O)[C@H]2O)C=CC1
- H(+) [hydron]: CHEBI:15378; formula H, charge 1; SMILES [H+]
- AH2 [hydrogen donor]: CHEBI:17499; formula H2R, charge 0; SMILES [H]*[H]
- NAD(+) [NAD(1−)]: CHEBI:57540; formula C21H26N7O14P2, charge -1; SMILES NC(=O)c1ccc[n+]([C@@H]2O[C@H](COP(=O)([O-])OP(=O)([O-])OC[C@H]3O[C@@H](n4cnc5c(N)ncnc54)[C@H](O)[C@@H]3O)[C@@H](O)[C@H]2O)c1
Reaction SMILES (left to right): *.NC(=O)C1=CN([C@@H]2O[C@H](COP(=O)([O-])OP(=O)([O-])OC[C@H]3O[C@@H](N4C=NC5=C4N=CN=C5N)[C@H](O)[C@@H]3O)[C@@H](O)[C@H]2O)C=CC1.[H+]>>[H]*[H].NC(=O)C1=CC=C[N+]([C@@H]2O[C@H](COP(=O)([O-])OP(=O)([O-])OC[C@H]3O[C@@H](N4C=NC5=C4N=CN=C5N)[C@H](O)[C@@H]3O)[C@@H](O)[C@H]2O)=C1
Status: approved, chemically balanced.
Gene Ontology function: GO:0003954 NADH dehydrogenase activity
Comment: Parent reaction
General form of 5 reaction(s):
- (1R,2S)-ephedrine + NAD(+) = (R)-2-methylimino-1-phenylpropan-1-ol + NADH + 2 H(+) (RHEA:16289)
- lithocholate + NAD(+) = 3-oxo-5beta-cholan-24-oate + NADH + H(+) (RHEA:19585)
- FADH2 + NAD(+) = FAD + NADH + 2 H(+) (RHEA:30147)
- a quinone + NADH + H(+) = a quinol + NAD(+) (RHEA:46160)
- cholate + NAD(+) = 7alpha,12alpha-dihydroxy-3-oxo-5beta-cholan-24-oate + NADH + H(+) (RHEA:47524)

Enzymes curated in Swiss-Prot (15 proteins, 10 organisms):
- Homo sapiens (Human): AIFM1, Apoptosis-inducing factor 1, mitochondrial (O95831; experimental; PMID:23217327, PMID:24914854, PMID:27178839); PYROXD1, tRNA ligase complex-associated NAD(P)H dehydrogenase PYROXD1 (Q8WU10; experimental; PMID:40069351)
- Mus musculus (Mouse): Pyroxd1, tRNA ligase complex-associated NAD(P)H dehydrogenase PYROXD1 (Q3TMV7; by similarity); Aifm1, Apoptosis-inducing factor 1, mitochondrial (Q9Z0X1; experimental; PMID:19447115)
- Bos taurus (Bovine): PYROXD1, tRNA ligase complex-associated NAD(P)H dehydrogenase PYROXD1 (A7YVH9; by similarity)
- Candida albicans (strain SC5314 / ATCC MYA-2876) (Yeast): AIF1, Apoptosis-inducing factor 1 (A0A1D8PI22; by similarity)
- Danio rerio (Zebrafish) (Brachydanio rerio): pyroxd1, tRNA ligase complex-associated NAD(P)H dehydrogenase PYROXD1 (Q6PBT5; by similarity)
- Dictyostelium discoideum (Social amoeba): pyroxd1, tRNA ligase complex-associated NAD(P)H dehydrogenase PYROXD1 (Q54H36; by similarity); aif, Apoptosis-inducing factor 1, mitochondrial (Q9GRX6; by similarity)
- Drosophila melanogaster (Fruit fly): Pyroxd1, tRNA ligase complex-associated NAD(P)H dehydrogenase PYROXD1 (Q9VIP2; by similarity); AIF, Putative apoptosis-inducing factor 1, mitochondrial (Q9VQ79; by similarity)
- Pongo abelii (Sumatran orangutan) (Pongo pygmaeus abelii): PYROXD1, tRNA ligase complex-associated NAD(P)H dehydrogenase PYROXD1 (Q5REJ2; by similarity)
- Rattus norvegicus (Rat): Pyroxd1, tRNA ligase complex-associated NAD(P)H dehydrogenase PYROXD1 (Q68FS6; by similarity); Aifm1, Apoptosis-inducing factor 1, mitochondrial (Q9JM53; by similarity)
- Thermoanaerobacter brockii (Thermoanaerobium brockii): NADH oxidase (P32382)
